Relations of Homo sapiens TRPC5 in PhosphoSitePlus, through Pathway Commons

TRPC5 has its phosphorylation controlled by PRKACA [PMID 21734191].